Relations between molecules in a Homo sapiens pathway from PathBank.
These relations were computed from reaction records, so a cited paper may support only one of the underlying steps.

- GALE catalyses a step that precedes the step catalysed by GALT [PMID 1897530, 2011574, 8198125, 8551426, 9973283, 10801319 and 2 more]; PGM1; UGDH [PMID 9296457, 9737970, 9973283, 10801319, 11117433, 15044486 and 1 more]; UGP2 [PMID 9119383, 11117433].
- GALK1 catalyses a step that precedes the step catalysed by GALE; GALT [PMID 1897530, 2011574, 7542884, 8198125, 8551426, 12694189 and 1 more].
- GALT catalyses a step that precedes the step catalysed by GALE [PMID 1897530, 2011574, 9973283, 10801319, 15175331, 16385452 and 1 more]; PGM1 [PMID 2533352]; UGDH; UGP2 [PMID 1897530, 2011574, 5348606, 5427280, 8631325].
- GCK catalyses a step that precedes the step catalysed by PGM1 [PMID 1871135, 2533352, 4829444, 7150652, 7902568, 8325892 and 8 more].
- PGM1 catalyses a step that precedes the step catalysed by GALE, GALT; UGP2 [PMID 2533352, 4829444, 5348606, 5427280, 7902568, 8631325 and 1 more].
- UGP2 catalyses a step that precedes the step catalysed by GALE [PMID 9119383, 11117433]; GALT [PMID 1897530, 2011574, 5348606, 5427280, 8198125, 8551426 and 2 more]; UGDH [PMID 5348606, 5427280, 8631325, 9119383, 9296457, 9737970 and 1 more].
- UDP-D-glucose is consumed under control of GALE, GALT, UGDH.
- Each of water, NAD(+) is consumed under control of UGDH.
- ATP is consumed under control of GALK1, GCK.
- UTP is consumed under control of UGP2.
- D-glucopyranose 1-phosphate is consumed under control of GALE, GALT, PGM1, UGP2.
- UDP-alpha-D-glucuronic acid is consumed under control of UXS1.
- alpha-D-glucose is consumed under control of GCK [PMID 1502186, 1545870, 1570017, 1871135, 7150652, 8325892 and 8 more].
- alpha-D-galactose 1-phosphate is consumed under control of GALE; GALT [PMID 1897530, 2011574, 8198125, 8551426, 23583749].
- alpha-D-galactose is consumed under control of GALK1 [PMID 12694189].
- D-glucopyranose 6-phosphate is consumed under control of PGM1 [PMID 2533352].
- UDP-alpha-D-galactose is consumed under control of GALE, GALT.
- UDP-D-glucose is used to produce D-glucopyranose 1-phosphate, NADH, UDP-alpha-D-galactose, UDP-alpha-D-glucuronic acid.
- Each of water, NAD(+) is used to produce NADH, UDP-alpha-D-glucuronic acid.
- ATP is used to produce ADP, D-glucopyranose 6-phosphate, alpha-D-galactose 1-phosphate.
- UTP is used to produce UDP-D-glucose, diphosphate(4-).
- D-glucopyranose 1-phosphate is used to produce D-glucopyranose 6-phosphate, UDP-D-glucose, alpha-D-galactose 1-phosphate, diphosphate(4-).
- UDP-alpha-D-glucuronic acid is used to produce UDP-alpha-D-xylose.
- alpha-D-glucose is used to produce ADP, D-glucopyranose 6-phosphate.
- alpha-D-galactose 1-phosphate is used to produce D-glucopyranose 1-phosphate, UDP-alpha-D-galactose.
- alpha-D-galactose is used to produce ADP, alpha-D-galactose 1-phosphate.
- D-glucopyranose 6-phosphate is used to produce D-glucopyranose 1-phosphate.
- UDP-alpha-D-galactose is used to produce UDP-D-glucose, alpha-D-galactose 1-phosphate.
- Each of GALE, GALT controls production of D-glucopyranose 1-phosphate, UDP-D-glucose, UDP-alpha-D-galactose, alpha-D-galactose 1-phosphate.
- GALK1 controls production of ADP; alpha-D-galactose 1-phosphate [PMID 7542884].
- GCK controls production of ADP; D-glucopyranose 6-phosphate [PMID 8325892].
- PGM1 controls production of D-glucopyranose 1-phosphate; D-glucopyranose 6-phosphate [PMID 2533352].
- UGDH controls production of NADH, UDP-alpha-D-glucuronic acid.
- UGP2 controls production of UDP-D-glucose, diphosphate(4-).
- UXS1 controls production of UDP-alpha-D-xylose.
- UDP-D-glucose reacts with NAD(+), alpha-D-galactose 1-phosphate, water.
- water reacts with NAD(+).
- ATP reacts with alpha-D-galactose, alpha-D-glucose.
- UTP reacts with D-glucopyranose 1-phosphate.
- D-glucopyranose 1-phosphate reacts with UDP-alpha-D-galactose.

Genes (8): GALE, GALK1, GALT, GCK, PGM1, UGDH, UGP2, UXS1
Small molecules (16): ADP; ATP; D-glucopyranose 1-phosphate; D-glucopyranose 6-phosphate; NAD(+); NADH; UDP-D-glucose; UDP-alpha-D-galactose; UDP-alpha-D-glucuronic acid; UDP-alpha-D-xylose; UTP; alpha-D-galactose; alpha-D-galactose 1-phosphate; alpha-D-glucose; diphosphate(4-); water

Pathway: Galactosemia II (GALK)